Curated chemical-gene interactions, Comparative Toxicogenomics Database
Organism: Mus musculus

Effects on cell and tissue processes:
- [Arsenic affects carboxylic acid metabolic process] which results in increased abundance of the compound, in Serum (PMID 37888683)
- [Diquat affects carboxylic acid metabolic process] which results in decreased abundance of the compound, in Kidney (PMID 36851058)
- GW 4064 affects the reaction [[Arsenic affects carboxylic acid metabolic process] which results in increased abundance of the compound], in Serum (PMID 37888683)
- [Podophyllotoxin affects carboxylic acid metabolic process] which results in decreased abundance of the compound, in Heart (PMID 39706312)
- [[Benzo(a)pyrene co-treated with 4-(N-methyl-N-nitrosamino)-1-(3-pyridyl)-1-butanone] affects metabolic process] which affects the abundance of the compound, in Feces (PMID 33939976)

Compound: hippuric acid (MeSH C030514)
